Equation: (2-aminoethyl)phosphonate + O2 + H2O = phosphonoacetaldehyde + H2O2 + NH4(+)
Left side:
- (2-aminoethyl)phosphonate [(2-aminoethyl)phosphonic acid zwitterion]: CHEBI:57418; formula C2H8NO3P, charge 0; SMILES [NH3+]CCP(=O)([O-])O
- O2 [dioxygen]: CHEBI:15379; formula O2, charge 0; SMILES O=O
- H2O [water]: CHEBI:15377; formula H2O, charge 0; SMILES O
Right side:
- phosphonoacetaldehyde [phosphonoacetaldehyde(1−)]: CHEBI:58383; formula C2H4O4P, charge -1; SMILES O=CCP(=O)([O-])O
- H2O2 [hydrogen peroxide]: CHEBI:16240; formula H2O2, charge 0; SMILES OO
- NH4(+) [ammonium]: CHEBI:28938; formula H4N, charge 1; SMILES [NH4+]
Reaction SMILES (left to right): [NH3+]CCP(=O)([O-])O.O=O.[H]O[H]>>[H]C(=O)CP(=O)([O-])O.[H]OO[H].[H][N+]([H])([H])[H]
Status: approved, chemically balanced.

Enzymes curated in Swiss-Prot (2 proteins, 2 organisms):
- Acinetobacter baumannii: pbfD (P0DY72; physiological direction left-to-right; experimental; PMID:37876809)
- Mariniblastus fucicola: pbfD (A0A5B9PNB8; physiological direction left-to-right; experimental; PMID:37876809)

Literature: PMID:37876809

Enzyme classification: EC 1.5.3.27, 2-(methylaminoethyl)phosphonate oxidase
Cross-references: MetaCyc RXN-24534
Rhea entry RHEA:81235.
